ACBD7, acyl-CoA binding domain containing 7 (Homo sapiens)

Lipid-related gene in the LIPID MAPS Proteome Database (LMP005776). Gene ID 414149. UniProt Q8N6N7.

Synonyms: bA455B2.2
Alternate names: acyl-CoA-binding domain-containing protein 7; acyl-Coenzyme A binding domain containing 7
Map Location: 10p13
Function: Binds medium- and long-chain acyl-CoA esters.
Similarity: Belongs to the ACBD7 family.
Similarity: Contains 1 ACB (acyl-CoA-binding) domain.
GO function: fatty-acyl-CoA binding (IEA); lipid binding (IEA)
Domains: Acyl-CoA-binding protein, ACBP; FERM/acyl-CoA-binding protein, 3-helical bundle